CMKLR1
Organism: Homo sapiens
Identifier: Q99788
Protein name: Chemerin-like receptor 1

Regulation collected from pathway and interaction resources:
RARRES2 (Retinoic acid receptor responder protein 2) activates CMKLR1 [CellChatDB, CellPhoneDB, CellTalkDB, Fantom5, Guide2Pharma, HINT, HPMR, ICELLNET, Ramilowski2015, STRING, Wang, connectomeDB2020, iTALK, scConnect; PMID 24671882, 14675762, 14530373, 14701797, 18165312, 23396314, 36881626, 38055679, 18794339, 25437209]
AR (Androgen receptor) regulates transcription of CMKLR1 [HTRIdb; PMID 20610535]
PPARA (Peroxisome proliferator-activated receptor alpha) induces transcription of CMKLR1 [ExTRI, NTNU.Curated; PMID 20663411]
10473088 acts on CMKLR1 [Guide2Pharma; PMID 15753205, 17339491, 20887750]

Intercellular roles and location: cell surface, extracellular, intracellular, plasma membrane, plasma membrane transmembrane, receptor, transmembrane